KCNC3 (Homo sapiens): relations recorded in HumanCyc
These relations were computed from reaction records, so a cited paper may support only one of the underlying steps.

KCNC3 catalyses a step that follows the step catalysed by SLC24A1.
KCNC3 catalyses a step that precedes the step catalysed by SLC24A1.
KCNC3 controls transport of the chemical potassium(1+) [PMID 9023774, 9230439, 9452476, 9831708, 10025409, 10219239 and 51 more].